# Aspartyl-tRNA synthetase, mitochondrial (MSD1, YPL104W, UniProt P15179); also called Aspartate--tRNA ligase, AspRS

Organism: Saccharomyces cerevisiae S288C
EC: 6.1.1.12
Location: Mitochondrion matrix
General function: Involved in nucleotide binding
Specific function: ATP + L-aspartate + tRNA(Asp) = AMP + diphosphate + L-aspartyl-tRNA(Asp)

## Reactions
L-Aspartic acid + Adenosine triphosphate + tRNA(Asp) => Adenosine monophosphate + Pyrophosphate + Asp-tRNA(Asp)

## Metabolites
Adenosine monophosphate; Adenosine triphosphate; Pyrophosphate; L-Aspartic acid

## Gene Ontology
Component: cell part; intracellular part; cytoplasm
Function: aminoacyl-tRNA ligase activity; catalytic activity; nucleotide binding; ligase activity; binding; nucleoside binding; purine nucleoside binding; adenyl nucleotide binding; nucleic acid binding; adenyl ribonucleotide binding; aspartate-tRNA ligase activity; ATP binding; ligase activity, forming carbon-oxygen bonds; ligase activity, forming aminoacyl-tRNA and related compounds
Process: metabolic process; cellular macromolecule metabolic process; macromolecule metabolic process; RNA metabolic process; ncRNA metabolic process; biosynthetic process; tRNA metabolic process; tRNA aminoacylation; tRNA aminoacylation for protein translation; macromolecule biosynthetic process; cellular macromolecule biosynthetic process; translation; aspartyl-tRNA aminoacylation

## References
PMID 2668951, PMID 9169875, PMID 14562106